EC 5.3.1.16: 1-(5-phosphoribosyl)-5-[(5-phosphoribosylamino)methylideneamino]imidazole-4-carboxamide isomerase (part 2 of 2)

Other names: N-(5'-phospho-D-ribosylformimino)-5-amino-1-(5''-phosphoribosyl)-4-imidazolecarboxamide isomerase; phosphoribosylformimino-5-aminoimidazole carboxamide ribotide isomerase
Class: Isomerases (EC 5.-.-.-) > Intramolecular oxidoreductases (EC 5.3.-.-) > Interconverting aldoses and ketoses (EC 5.3.1.-)
Reaction catalysed:
- 1-(5-phospho-beta-D-ribosyl)-5-[(5-phospho-beta-D-ribosylamino)methylideneamino]imidazole-4-carboxamide = 5-[(5-phospho-1-deoxy-D-ribulos-1-ylimino)methylamino]-1-(5-phospho-beta-D-ribosyl)imidazole-4-carboxamide
Rhea reactions: 1-(5-phospho-beta-D-ribosyl)-5-[(5-phospho-beta-D-ribosylamino)methylideneamino]imidazole-4-carboxamide = 5-[(5-phospho-1-deoxy-D-ribulos-1-ylimino)methylamino]-1-(5-phospho-beta-D-ribosyl)imidazole-4-carboxamide (RHEA:15469)
Comments:
- Involved in histidine biosynthesis.
Cofactors recorded on its proteins: Na(+) (2)
Pathways recorded on its proteins:
- Amino-acid biosynthesis; L-histidine biosynthesis; L-histidine from 5-phospho-alpha-D-ribose 1-diphosphate (639)
- Amino-acid biosynthesis; L-tryptophan biosynthesis; L-tryptophan from chorismate (18)

- Mesorhizobium japonicum (strain LMG 29417 / CECT 9101 / MAFF 303099) (Mesorhizobium loti (strain MAFF 303099)): hisA (Q98CT3)
- Methanocaldococcus jannaschii (strain ATCC 43067 / DSM 2661 / JAL-1 / JCM 10045 / NBRC 100440) (Methanococcus jannaschii): hisA (Q58927)
- Methanocella arvoryzae (strain DSM 22066 / NBRC 105507 / MRE50): hisA (Q0W0J3)
- Methanococcoides burtonii (strain DSM 6242 / NBRC 107633 / OCM 468 / ACE-M): hisA (Q12WC6)
- Methanococcus aeolicus (strain ATCC BAA-1280 / DSM 17508 / OCM 812 / Nankai-3): hisA (A6UWA5)
- Methanococcus maripaludis (strain C5 / ATCC BAA-1333): hisA (A4FZ85)
- Methanococcus maripaludis (strain C6 / ATCC BAA-1332): hisA (A9A6L5)
- Methanococcus maripaludis (strain C7 / ATCC BAA-1331): hisA (A6VJ52)
- Methanococcus maripaludis (strain DSM 14266 / JCM 13030 / NBRC 101832 / S2 / LL): hisA (P62357)
- Methanococcus vannielii: hisA (P05324)
- Methanococcus vannielii (strain ATCC 35089 / DSM 1224 / JCM 13029 / OCM 148 / SB): hisA (A6US29)
- Methanococcus voltae: hisA (P05325)
- Methanocorpusculum labreanum (strain ATCC 43576 / DSM 4855 / Z): hisA (A2SQR0)
- Methanoculleus marisnigri (strain ATCC 35101 / DSM 1498 / JR1): hisA (A3CTR9)
- Methanopyrus kandleri (strain AV19 / DSM 6324 / JCM 9639 / NBRC 100938): hisA (Q8TYD6)
- Methanoregula boonei (strain DSM 21154 / JCM 14090 / 6A8): hisA (A7I773)
- Methanosarcina acetivorans (strain ATCC 35395 / DSM 2834 / JCM 12185 / C2A): hisA (Q8TU55)
- Methanosarcina barkeri (strain Fusaro / DSM 804): hisA (Q46CW8)
- Methanosarcina mazei (strain ATCC BAA-159 / DSM 3647 / Goe1 / Go1 / JCM 11833 / OCM 88) (Methanosarcina frisia): hisA (Q8PWS2)
- Methanosphaera stadtmanae (strain ATCC 43021 / DSM 3091 / JCM 11832 / MCB-3): hisA (Q2NHB3)
- Methanosphaerula palustris (strain ATCC BAA-1556 / DSM 19958 / E1-9c): hisA (B8GJY2)
- Methanospirillum hungatei JF-1 (strain ATCC 27890 / DSM 864 / NBRC 100397 / JF-1): hisA (Q2FN18)
- Methanothermobacter thermautotrophicus (strain ATCC 29096 / DSM 1053 / JCM 10044 / NBRC 100330 / Delta H) (Methanobacterium thermoautotrophicum): hisA (O26931)
- Methanothermococcus thermolithotrophicus (Methanococcus thermolithotrophicus): hisA (Q50757)
- Methanothrix thermoacetophila (strain DSM 6194 / JCM 14653 / NBRC 101360 / PT) (Methanosaeta thermophila): hisA (A0B7W4)
- Methylibium petroleiphilum (strain ATCC BAA-1232 / LMG 22953 / PM1): hisA (A2SE08)
- Methylobacillus flagellatus (strain ATCC 51484 / DSM 6875 / VKM B-1610 / KT): hisA (Q1H4R3)
- Methylobacterium nodulans (strain LMG 21967 / CNCM I-2342 / ORS 2060): hisA (B8IPH4)
- Methylobacterium sp. (strain 4-46): hisA (B0UHR6)
- Methylocella silvestris (strain DSM 15510 / CIP 108128 / LMG 27833 / NCIMB 13906 / BL2): hisA (B8EM86)
- Methylococcus capsulatus (strain ATCC 33009 / NCIMB 11132 / Bath): hisA (Q603K2)
- Microcystis aeruginosa (strain NIES-843 / IAM M-2473): hisA (B0JGL3)
- Moorella thermoacetica (strain ATCC 39073 / JCM 9320): hisA (Q2RGW1)
- Mycobacterium avium (strain 104): priA (A0QHH8)
- Mycobacterium bovis (strain ATCC BAA-935 / AF2122/97): priA (P60579)
- Mycobacterium bovis (strain BCG / Pasteur 1173P2): priA (A1KJ19)
- Mycobacterium bovis (strain BCG / Tokyo 172 / ATCC 35737 / TMC 1019): priA (C1ANM5)
- Mycobacterium leprae (strain TN): priA (Q9CC56)
- Mycobacterium sp. (strain JLS): priA (A3Q127)
- Mycobacterium sp. (strain KMS): priA (A1UHK4)
- Mycobacterium sp. (strain MCS): priA (Q1B7G8)
- Mycobacterium tuberculosis (strain ATCC 25177 / H37Ra): priA (A5U2V9)
- Mycobacterium tuberculosis (strain ATCC 25618 / H37Rv): priA (P9WMM5)
- Mycobacterium tuberculosis (strain CDC 1551 / Oshkosh): priA (P9WMM4)
- Mycobacterium ulcerans (strain Agy99): priA (A0PP18)
- Mycobacteroides abscessus (strain ATCC 19977 / DSM 44196 / CCUG 20993 / CIP 104536 / JCM 13569 / NCTC 13031 / TMC 1543 / L948) (Mycobacterium abscessus): priA (B1MBX5)
- Mycolicibacterium paratuberculosis (strain ATCC BAA-968 / K-10) (Mycobacterium paratuberculosis): priA (P60583)
- Mycolicibacterium vanbaalenii (strain DSM 7251 / JCM 13017 / BCRC 16820 / KCTC 9966 / NRRL B-24157 / PYR-1) (Mycobacterium vanbaalenii): priA (A1T8W5)
- Myxococcus xanthus (strain DK1622): hisA (Q1D4M2)
- Natronomonas pharaonis (strain ATCC 35678 / DSM 2160 / CIP 103997 / JCM 8858 / NBRC 14720 / NCIMB 2260 / Gabara) (Halobacterium pharaonis): hisA (Q3IT10)
- Nautilia profundicola (strain ATCC BAA-1463 / DSM 18972 / AmH): hisA (B9L7G2)
- Neisseria gonorrhoeae (strain ATCC 700825 / FA 1090): hisA (Q5FA22)
- Neisseria gonorrhoeae (strain NCCP11945): hisA (B4RJN4)
- Neisseria meningitidis serogroup A / serotype 4A (strain DSM 15465 / Z2491): hisA (Q9JVH4)
- Neisseria meningitidis serogroup B (strain ATCC BAA-335 / MC58): hisA (Q9K0H3)
- Neisseria meningitidis serogroup C (strain 053442): hisA (A9M2Q6)
- Neisseria meningitidis serogroup C / serotype 2a (strain ATCC 700532 / DSM 15464 / FAM18): hisA (A1KSN7)
- Neurospora crassa (strain ATCC 24698 / 74-OR23-1A / CBS 708.71 / DSM 1257 / FGSC 987): his-7 (Q7RXQ8)
- Nitratidesulfovibrio vulgaris (strain ATCC 29579 / DSM 644 / CCUG 34227 / NCIMB 8303 / VKM B-1760 / Hildenborough) (Desulfovibrio vulgaris): hisA (P62353)
- Nitratidesulfovibrio vulgaris (strain DP4) (Desulfovibrio vulgaris): hisA (A1VEV5)
- Nitratidesulfovibrio vulgaris (strain DSM 19637 / Miyazaki F) (Desulfovibrio vulgaris): hisA (B8DNB4)
- Nitratiruptor sp. (strain SB155-2): hisA (A6Q4V9)
- Nitrobacter hamburgensis (strain DSM 10229 / NCIMB 13809 / X14): hisA (Q1QRX1)
- Nitrobacter winogradskyi (strain ATCC 25391 / DSM 10237 / CIP 104748 / NCIMB 11846 / Nb-255): hisA (Q3SWF0)
- Nitrosococcus oceani (strain ATCC 19707 / BCRC 17464 / JCM 30415 / NCIMB 11848 / C-107): hisA (Q3J6Q2)
- Nitrosomonas europaea (strain ATCC 19718 / CIP 103999 / KCTC 2705 / NBRC 14298): hisA (Q82WM5)
- Nitrosomonas eutropha (strain DSM 101675 / C91 / Nm57): hisA (Q0AEU2)
- Nitrosopumilus maritimus (strain SCM1): hisA (A9A5X1)
- Nitrosospira multiformis (strain ATCC 25196 / NCIMB 11849 / C 71): hisA (Q2YAU9)
- Nocardia farcinica (strain IFM 10152): hisA (Q5YYP5)
- Nocardioides sp. (strain ATCC BAA-499 / JS614): hisA (A1SL57)
- Nostoc punctiforme (strain ATCC 29133 / PCC 73102): hisA (B2J2G1)
- Nostoc sp. (strain PCC 7120 / SAG 25.82 / UTEX 2576): hisA (Q8YNQ6)
- Novosphingobium aromaticivorans (strain ATCC 700278 / DSM 12444 / CCUG 56034 / CIP 105152 / NBRC 16084 / F199): hisA (Q2G9L9)
- Oceanobacillus iheyensis (strain DSM 14371 / CIP 107618 / JCM 11309 / KCTC 3954 / HTE831): hisA (Q8ESS1)
- Oleidesulfovibrio alaskensis (strain ATCC BAA-1058 / DSM 17464 / G20) (Desulfovibrio alaskensis): hisA (Q311Y2)
- Opitutus terrae (strain DSM 11246 / JCM 15787 / PB90-1): hisA (B1ZW12)
- Paenarthrobacter aurescens (strain TC1): hisA (A1R562)
- Parabacteroides distasonis (strain ATCC 8503 / DSM 20701 / CIP 104284 / JCM 5825 / NCTC 11152): hisA (A6LDI6)
- Paraburkholderia phymatum (strain DSM 17167 / CIP 108236 / LMG 21445 / STM815) (Burkholderia phymatum): hisA (B2JHY0)
- Paraburkholderia phytofirmans (strain DSM 17436 / LMG 22146 / PsJN) (Burkholderia phytofirmans): hisA (B2SZ60)
- Paraburkholderia xenovorans (strain LB400): hisA (Q13TQ9)
- Paracidovorax citrulli (strain AAC00-1) (Acidovorax citrulli): hisA (A1TKZ3)
- Paracoccus denitrificans (strain Pd 1222): hisA (A1B387)
- Parafrankia sp. (strain EAN1pec): hisA (A8LGR0)
- Paramagnetospirillum magneticum (strain ATCC 700264 / AMB-1) (Magnetospirillum magneticum): hisA (Q2VYI9)
- Parasynechococcus marenigrum (strain WH8102): hisA (Q7U851)
- Parvibaculum lavamentivorans (strain DS-1 / DSM 13023 / NCIMB 13966): hisA (A7HSH1)
- Pasteurella multocida (strain Pm70): hisA (Q9CLM1)
- Pectobacterium atrosepticum (strain SCRI 1043 / ATCC BAA-672) (Erwinia carotovora subsp. atroseptica): hisA (Q6D407)
- Pectobacterium carotovorum subsp. carotovorum (strain PC1): hisA (C6DF72)
- Pelagibacter ubique (strain HTCC1062): hisA (Q4FNT6)
- Pelobacter propionicus (strain DSM 2379 / NBRC 103807 / OttBd1): hisA (A1ATI1)
- Pelodictyon phaeoclathratiforme (strain DSM 5477 / BU-1): hisA (B4SCY8)
- Pelotomaculum thermopropionicum (strain DSM 13744 / JCM 10971 / SI): hisA (A5CZ74)
- Persephonella marina (strain DSM 14350 / EX-H1): hisA (C0QRW6)
- Phocaeicola vulgatus (strain ATCC 8482 / DSM 1447 / JCM 5826 / CCUG 4940 / NBRC 14291 / NCTC 11154) (Bacteroides vulgatus): hisA (A6L6Z1)
- Photobacterium profundum (strain SS9): hisA (P62355)
- Photorhabdus laumondii subsp. laumondii (strain DSM 15139 / CIP 105565 / TT01) (Photorhabdus luminescens subsp. laumondii): hisA1 (Q7N6I4), hisA2 (Q7N8D1)
- Picosynechococcus sp. (strain ATCC 27264 / PCC 7002 / PR-6) (Agmenellum quadruplicatum): hisA (B1XQI2)
- Polaromonas naphthalenivorans (strain CJ2): hisA (A1VK41)
- Polaromonas sp. (strain JS666 / ATCC BAA-500): hisA (Q12FC8)
- Polynucleobacter asymbioticus (strain DSM 18221 / CIP 109841 / QLW-P1DMWA-1) (Polynucleobacter necessarius subsp. asymbioticus): hisA (A4SV19)
- Polynucleobacter necessarius subsp. necessarius (strain STIR1): hisA (B1XSV2)
- Prochlorococcus marinus (strain AS9601): hisA (A2BQT3)
- Prochlorococcus marinus (strain MIT 9211): hisA (A9BAN4)
- Prochlorococcus marinus (strain MIT 9301): hisA (A3PCK5)
- Prochlorococcus marinus (strain MIT 9303): hisA (A2CAH8)
- Prochlorococcus marinus (strain MIT 9312): hisA (Q31B81)
- Prochlorococcus marinus (strain MIT 9313): hisA (Q7TV18)
- Prochlorococcus marinus (strain MIT 9515): hisA (A2BW33)
- Prochlorococcus marinus (strain NATL1A): hisA (A2C1N4)
- Prochlorococcus marinus (strain NATL2A): hisA (Q46LD2)
- Prochlorococcus marinus (strain SARG / CCMP1375 / SS120): hisA (Q7VC70)
- Prochlorococcus marinus subsp. pastoris (strain CCMP1986 / NIES-2087 / MED4): hisA (Q7TUA7)
- Prosthecochloris aestuarii (strain DSM 271 / SK 413): hisA (B4S4Z8)
- Proteus mirabilis (strain HI4320): hisA (B4ESZ9)
- Pseudoalteromonas atlantica (strain T6c / ATCC BAA-1087): hisA (Q15RU5)
- Pseudoalteromonas translucida (strain TAC 125): hisA (Q3ICF4)
- Pseudomonas aeruginosa (strain ATCC 15692 / DSM 22644 / CIP 104116 / JCM 14847 / LMG 12228 / 1C / PRS 101 / PAO1): hisA (Q9HU43)
- Pseudomonas aeruginosa (strain LESB58): hisA (B7V3N4)
- Pseudomonas aeruginosa (strain UCBPP-PA14): hisA (Q02EM5)
- Pseudomonas entomophila (strain DSM 28517 / CCUG 61470 / CECT 7985 / L48): hisA (Q1I3G7)
- Pseudomonas fluorescens (strain ATCC BAA-477 / NRRL B-23932 / Pf-5): hisA (Q4KJS5)
- Pseudomonas fluorescens (strain Pf0-1): hisA (Q3KJI6)
- Pseudomonas fluorescens (strain SBW25): hisA (C3K6V2)
- Pseudomonas paraeruginosa (strain DSM 24068 / PA7) (Pseudomonas aeruginosa (strain PA7)): hisA (A6VDR0)
- Pseudomonas putida (strain ATCC 47054 / DSM 6125 / CFBP 8728 / NCIMB 11950 / KT2440): hisA (Q88R42)
- Pseudomonas putida (strain ATCC 700007 / DSM 6899 / JCM 31910 / BCRC 17059 / LMG 24140 / F1): hisA (A5VX75)
- Pseudomonas putida (strain GB-1): hisA (B0KI44)
- Pseudomonas putida (strain W619): hisA (B1JED2)
- Pseudomonas savastanoi pv. phaseolicola (strain 1448A / Race 6) (Pseudomonas syringae pv. phaseolicola (strain 1448A / Race 6)): hisA (Q48C80)
- Pseudomonas syringae pv. syringae (strain B728a): hisA (Q4ZLQ1)
- Pseudomonas syringae pv. tomato (strain ATCC BAA-871 / DC3000): hisA (Q87UG3)
- Psychrobacter arcticus (strain DSM 17307 / VKM B-2377 / 273-4): hisA (Q4FPV8)
- Psychrobacter cryohalolentis (strain ATCC BAA-1226 / DSM 17306 / VKM B-2378 / K5): hisA (Q1Q803)
- Psychromonas ingrahamii (strain DSM 17664 / CCUG 51855 / 37): hisA (A1SVD0)
- Pyrobaculum aerophilum (strain ATCC 51768 / DSM 7523 / JCM 9630 / CIP 104966 / NBRC 100827 / IM2): hisA (Q8ZY14)
- Pyrococcus furiosus (strain ATCC 43587 / DSM 3638 / JCM 8422 / Vc1): hisA (P58791)
- Ralstonia nicotianae (strain ATCC BAA-1114 / GMI1000) (Ralstonia solanacearum): hisA (Q8XV84)
- Ralstonia pickettii (strain 12J): hisA (B2UEE6)
- Renibacterium salmoninarum (strain ATCC 33209 / DSM 20767 / JCM 11484 / NBRC 15589 / NCIMB 2235): hisA (A9WQA3)
- Rhizobium etli (strain ATCC 51251 / DSM 11541 / JCM 21823 / NBRC 15573 / CFN 42): hisA (Q2KE60)
- Rhizobium etli (strain CIAT 652): hisA (B3PWI0)
- Rhizobium johnstonii (strain DSM 114642 / LMG 32736 / 3841) (Rhizobium leguminosarum bv. viciae): hisA (Q1MNC1)
- Rhizobium leguminosarum bv. trifolii (strain WSM2304): hisA (B5ZV92)
- Rhizobium meliloti (strain 1021) (Ensifer meliloti) (Sinorhizobium meliloti): hisA (Q92TB2)
- Rhizobium rhizogenes (strain K84 / ATCC BAA-868) (Agrobacterium radiobacter): hisA (B9JG66)
- Rhizorhabdus wittichii (strain DSM 6014 / CCUG 31198 / JCM 15750 / NBRC 105917 / EY 4224 / RW1) (Sphingomonas wittichii): hisA (A5V9V9)
- Rhodobacter capsulatus (strain ATCC BAA-309 / NBRC 16581 / SB1003): hisA (O30725)
- Rhodococcus erythropolis (strain PR4 / NBRC 100887): hisA (C1A0L8)
- Rhodococcus jostii (strain RHA1): hisA (Q0SHY5)
- Rhodococcus opacus (strain B4): hisA (C1ATY9)
- Rhodopirellula baltica (strain DSM 10527 / NCIMB 13988 / SH1): hisA (Q7UG70)
- Rhodopseudomonas palustris (strain ATCC BAA-98 / CGA009): hisA (P60582)
- Rhodopseudomonas palustris (strain BisA53): hisA (Q07UQ8)
- Rhodopseudomonas palustris (strain BisB18): hisA (Q21CK4)
- Rhodopseudomonas palustris (strain BisB5): hisA (Q13E39)
- Rhodopseudomonas palustris (strain HaA2): hisA (Q2J341)
- Rhodopseudomonas palustris (strain TIE-1): hisA (B3Q950)
- Rhodospirillum centenum (strain ATCC 51521 / SW): hisA (B6IWI6)
- Rhodospirillum rubrum (strain ATCC 11170 / ATH 1.1.1 / DSM 467 / LMG 4362 / NCIMB 8255 / S1): hisA (Q2RNA6)
- Rippkaea orientalis (strain PCC 8801 / RF-1) (Cyanothece sp. (strain PCC 8801)): hisA (B7K3A9)
- Roseiflexus castenholzii (strain DSM 13941 / HLO8): hisA (A7NN50)
- Roseiflexus sp. (strain RS-1): hisA (A5UY50)
- Roseobacter denitrificans (strain ATCC 33942 / OCh 114) (Erythrobacter sp. (strain OCh 114)) (Roseobacter denitrificans): hisA (Q162Q2)
- Rubrobacter xylanophilus (strain DSM 9941 / JCM 11954 / NBRC 16129 / PRD-1): hisA (Q1AX07)
- Ruegeria pomeroyi (strain ATCC 700808 / DSM 15171 / DSS-3) (Silicibacter pomeroyi): hisA1 (Q5LU97), hisA2 (Q5LR59)
- Ruegeria sp. (strain TM1040) (Silicibacter sp.): hisA1 (Q1GHT0), hisA2 (Q1GEZ5)
- Ruminiclostridium cellulolyticum (strain ATCC 35319 / DSM 5812 / JCM 6584 / H10) (Clostridium cellulolyticum): hisA (B8I5V5)
- Ruthia magnifica subsp. Calyptogena magnifica: hisA (A1AXM7)
- Saccharolobus solfataricus (strain ATCC 35092 / DSM 1617 / JCM 11322 / P2) (Sulfolobus solfataricus): hisA (O33772)
- Saccharomyces cerevisiae (strain ATCC 204508 / S288c) (Baker's yeast): HIS6 (P40545)
- Saccharophagus degradans (strain 2-40 / ATCC 43961 / DSM 17024): hisA (Q21NH6)
- Saccharopolyspora erythraea (strain ATCC 11635 / DSM 40517 / JCM 4748 / NBRC 13426 / NCIMB 8594 / NRRL 2338): hisA (A4FLL9)
- Salinibacter ruber (strain DSM 13855 / M31): hisA (Q2S296)
- Salinispora arenicola (strain CNS-205): hisA (A8LX58)
- Salinispora tropica (strain ATCC BAA-916 / DSM 44818 / JCM 13857 / NBRC 105044 / CNB-440): hisA (A4X9Q0)
- Salmonella agona (strain SL483): hisA (B5EX43)
- Salmonella arizonae (strain ATCC BAA-731 / CDC346-86 / RSK2980): hisA (A9ML12)
- Salmonella choleraesuis (strain SC-B67): hisA (Q57MR9)
- Salmonella dublin (strain CT_02021853): hisA (B5FM45)
- Salmonella enteritidis PT4 (strain P125109): hisA (B5QZL6)
- Salmonella gallinarum (strain 287/91 / NCTC 13346): hisA (B5RBR6)
- Salmonella heidelberg (strain SL476): hisA (B4T9N8)
- Salmonella newport (strain SL254): hisA (B4SX45)
- Salmonella paratyphi A (strain AKU_12601): hisA (B5BFB6)
- Salmonella paratyphi A (strain ATCC 9150 / SARB42): hisA (Q5PDP7)
- Salmonella paratyphi B (strain ATCC BAA-1250 / SPB7): hisA (A9N7S1)
- Salmonella paratyphi C (strain RKS4594): hisA (C0Q1J8)
- Salmonella schwarzengrund (strain CVM19633): hisA (B4TMR9)
- Salmonella typhi: hisA (Q8Z5J7)
- Salmonella typhimurium (strain LT2 / SGSC1412 / ATCC 700720): hisA (P10372)
- Schizosaccharomyces pombe (strain 972 / ATCC 24843) (Fission yeast): SPAC3F10.09 (Q10184)
- Serratia proteamaculans (strain 568): hisA (A8GC75)
- Shewanella amazonensis (strain ATCC BAA-1098 / SB2B): hisA (A1S6Z5)
- Shewanella baltica (strain OS155 / ATCC BAA-1091): hisA (A3D5B0)
- Shewanella baltica (strain OS185): hisA (A6WP21)
- Shewanella baltica (strain OS195): hisA (A9L4B9)
- Shewanella baltica (strain OS223): hisA (B8E9A0)
- Shewanella denitrificans (strain OS217 / ATCC BAA-1090 / DSM 15013): hisA (Q12NS9)
- Shewanella frigidimarina (strain NCIMB 400): hisA (Q083K0)
- Shewanella halifaxensis (strain HAW-EB4): hisA (B0TQY9)
- Shewanella loihica (strain ATCC BAA-1088 / PV-4): hisA (A3QF20)
- Shewanella oneidensis (strain ATCC 700550 / JCM 31522 / CIP 106686 / LMG 19005 / NCIMB 14063 / MR-1): hisA (Q8EFB5)
- Shewanella pealeana (strain ATCC 700345 / ANG-SQ1): hisA (A8H5E4)
- Shewanella piezotolerans (strain WP3 / JCM 13877): hisA (B8CR53)
- Shewanella putrefaciens (strain CN-32 / ATCC BAA-453): hisA (A4Y7H1)
- Shewanella sediminis (strain HAW-EB3): hisA (A8FWD0)
- Shewanella sp. (strain ANA-3): hisA (A0KWB1)
- Shewanella sp. (strain MR-4): hisA (Q0HJ98)
- Shewanella sp. (strain MR-7): hisA (Q0HUN5)
- Shewanella sp. (strain W3-18-1): hisA (A1RJ17)
- Shewanella woodyi (strain ATCC 51908 / MS32): hisA (B1KRG4)
- Shigella boydii serotype 18 (strain CDC 3083-94 / BS512): hisA (B2TYF6)
- Shigella boydii serotype 4 (strain Sb227): hisA (Q323I8)
- Shigella dysenteriae serotype 1 (strain Sd197): hisA (Q32EF3)
- Shigella flexneri: hisA (Q83R04)
- Shigella flexneri serotype 5b (strain 8401): hisA (Q0T3A3)
- Shigella sonnei (strain Ss046): hisA (Q3Z0G1)
- Shouchella clausii (strain KSM-K16) (Alkalihalobacillus clausii): hisA (Q5WDI1)
- Sinorhizobium fredii (strain NBRC 101917 / NGR234): hisA (C3MBC2)
- Sinorhizobium medicae (strain WSM419) (Ensifer medicae): hisA (A6UEK4)
- Sodalis glossinidius (strain morsitans): hisA (Q2NTX5)
- Solidesulfovibrio magneticus (strain ATCC 700980 / DSM 13731 / RS-1) (Desulfovibrio magneticus): hisA (C4XSN4)
- Sorangium cellulosum (strain So ce56) (Polyangium cellulosum (strain So ce56)): hisA (A9GB86)
- Sphingopyxis alaskensis (strain DSM 13593 / LMG 18877 / RB2256) (Sphingomonas alaskensis): hisA (Q1GNC2)
- Staphylococcus aureus (strain COL): hisA (Q5HCM3)
- Staphylococcus aureus (strain JH1): hisA (A6U559)
- Staphylococcus aureus (strain JH9): hisA (A5IWA1)
- Staphylococcus aureus (strain MRSA252): hisA (Q6GDD0)
- Staphylococcus aureus (strain MSSA476): hisA (Q6G601)
- Staphylococcus aureus (strain MW2): hisA (Q8NUI2)
- Staphylococcus aureus (strain Mu3 / ATCC 700698): hisA (A7X764)
- Staphylococcus aureus (strain Mu50 / ATCC 700699): hisA (P64359)
- Staphylococcus aureus (strain N315): hisA (P64360)
- Staphylococcus aureus (strain NCTC 8325 / PS 47): hisA (Q2FUU2)
- Staphylococcus aureus (strain Newman): hisA (A6QKG2)
- Staphylococcus aureus (strain USA300 / TCH1516): hisA (A8Z5H4)
- Staphylococcus aureus (strain USA300): hisA (Q2FDI7)
- Staphylococcus aureus (strain bovine RF122 / ET3-1): hisA (Q2YZ70)
- Staphylococcus carnosus (strain TM300): hisA (B9DIP2)
- Staphylococcus epidermidis (strain ATCC 12228 / FDA PCI 1200): hisA (Q8CQ93)
- Staphylococcus epidermidis (strain ATCC 35984 / DSM 28319 / BCRC 17069 / CCUG 31568 / BM 3577 / RP62A): hisA (Q5HKP1)
- Staphylococcus saprophyticus subsp. saprophyticus (strain ATCC 15305 / DSM 20229 / NCIMB 8711 / NCTC 7292 / S-41): hisA (Q4A048)
- Stenotrophomonas maltophilia (strain K279a): hisA (B2FPM3)
- Stenotrophomonas maltophilia (strain R551-3): hisA (B4STP1)
- Streptococcus mutans serotype c (strain ATCC 700610 / UA159): hisA (Q8DTR2)
- Streptococcus sanguinis (strain SK36): hisA (A3CNT1)
- Streptococcus thermophilus (strain ATCC BAA-491 / LMD-9): hisA (Q03K81)
- Streptomyces avermitilis (strain ATCC 31267 / DSM 46492 / JCM 5070 / NBRC 14893 / NCIMB 12804 / NRRL 8165 / MA-4680): priA (Q82AA1)
- Streptomyces coelicolor (strain ATCC BAA-471 / A3(2) / M145): priA (P16250)
- Streptomyces griseus subsp. griseus (strain JCM 4626 / CBS 651.72 / NBRC 13350 / KCC S-0626 / ISP 5235): priA (B1W0M4)
- Stutzerimonas stutzeri (strain A1501) (Pseudomonas stutzeri): hisA (A4VRW0)
- Sulfurihydrogenibium sp. (strain YO3AOP1): hisA (B2V6T1)
- Sulfurimonas denitrificans (strain ATCC 33889 / DSM 1251) (Thiomicrospira denitrificans (strain ATCC 33889 / DSM 1251)): hisA (Q30PY1)
- Sulfurisphaera tokodaii (strain DSM 16993 / JCM 10545 / NBRC 100140 / 7) (Sulfolobus tokodaii): hisA (Q970Z2)
- Sulfurovum sp. (strain NBC37-1): hisA (A6QBN6)
- Symbiobacterium thermophilum (strain DSM 24528 / JCM 14929 / IAM 14863 / T): hisA (Q67KH9)
- Synechococcus elongatus (strain ATCC 33912 / PCC 7942 / FACHB-805) (Anacystis nidulans R2): hisA (Q8GJM0)
- Synechococcus sp. (strain ATCC 27144 / PCC 6301 / SAUG 1402/1) (Anacystis nidulans): hisA (Q5MZR5)
- Synechococcus sp. (strain CC9311): hisA (Q0I9E5)
- Synechococcus sp. (strain CC9605): hisA (Q3AIG3)
- Synechococcus sp. (strain CC9902): hisA (Q3AYT2)
- Synechococcus sp. (strain JA-2-3B'a(2-13)) (Cyanobacteria bacterium Yellowstone B-Prime): hisA (Q2JK82)
- Synechococcus sp. (strain JA-3-3Ab) (Cyanobacteria bacterium Yellowstone A-Prime): hisA (Q2JRV8)
- Synechococcus sp. (strain RCC307): hisA (A5GSQ4)
- Synechococcus sp. (strain WH7803): hisA (A5GKX4)
- Synechocystis sp. (strain ATCC 27184 / PCC 6803 / Kazusa): hisA (P74561)
- Syntrophobacter fumaroxidans (strain DSM 10017 / MPOB): hisA (A0LHK5)
- Syntrophomonas wolfei subsp. wolfei (strain DSM 2245B / Goettingen): hisA (Q0AW40)
- Syntrophotalea carbinolica (strain DSM 2380 / NBRC 103641 / GraBd1) (Pelobacter carbinolicus): hisA (Q3A136)
- Syntrophus aciditrophicus (strain SB): hisA (Q2LVE9)
- Teredinibacter turnerae (strain ATCC 39867 / T7901): hisA (C5BMF4)
- Thermoanaerobacter pseudethanolicus (strain ATCC 33223 / 39E) (Clostridium thermohydrosulfuricum): hisA (Q9RPQ5)
- Thermoanaerobacter sp. (strain X514): hisA (B0K628)
- Thermobifida fusca (strain YX): hisA (Q47QS4)
- Thermococcus kodakarensis (strain ATCC BAA-918 / JCM 12380 / KOD1) (Pyrococcus kodakaraensis (strain KOD1)): hisA (Q5JFU9)
- Thermococcus onnurineus (strain NA1): hisA (B6YWA8)
- Thermodesulfovibrio yellowstonii (strain ATCC 51303 / DSM 11347 / YP87): hisA (B5YIB4)
- Thermomicrobium roseum (strain ATCC 27502 / DSM 5159 / P-2): hisA (B9KXJ4)
- Thermosynechococcus vestitus (strain NIES-2133 / IAM M-273 / BP-1): hisA (Q8DMA5)
- Thermotoga maritima (strain ATCC 43589 / DSM 3109 / JCM 10099 / NBRC 100826 / MSB8): hisA (Q9X0C7)
- Thermotoga neapolitana (strain ATCC 49049 / DSM 4359 / NBRC 107923 / NS-E): hisA (B9K9S2)
- Thermotoga petrophila (strain ATCC BAA-488 / DSM 13995 / JCM 10881 / RKU-1): hisA (A5INE5)
- Thermotoga sp. (strain RQ2): hisA (B1L872)
- Thermus thermophilus (strain ATCC 27634 / DSM 579 / HB8): hisA (Q5SJ49)
- Thermus thermophilus (strain ATCC BAA-163 / DSM 7039 / HB27): hisA (P62356)
- Thioalkalivibrio sulfidiphilus (strain HL-EbGR7): hisA (B8GU31)
- Thiobacillus denitrificans (strain ATCC 25259 / T1): hisA (Q3SEU7)
- Tolumonas auensis (strain DSM 9187 / NBRC 110442 / TA 4): hisA (C4LFI3)
- Trichlorobacter lovleyi (strain ATCC BAA-1151 / DSM 17278 / SZ) (Geobacter lovleyi): hisA (B3E618)
- Trichodesmium erythraeum (strain IMS101): hisA (Q10Y87)
- Trichormus variabilis (strain ATCC 29413 / PCC 7937) (Anabaena variabilis): hisA (Q3M7Q7)
- Variovorax paradoxus (strain S110): hisA (C5CQJ5)
- Verminephrobacter eiseniae (strain EF01-2): hisA (A1WR23)
- Vesicomyosocius okutanii subsp. Calyptogena okutanii (strain HA): hisA (A5CVQ5)
- Vibrio campbellii (strain ATCC BAA-1116): hisA (A7MX07)
- Vibrio cholerae serotype O1 (strain ATCC 39315 / El Tor Inaba N16961): hisA (Q9KSW9)
- Vibrio parahaemolyticus serotype O3:K6 (strain RIMD 2210633): hisA (Q87QK7)
- Vibrio vulnificus (strain CMCP6): hisA (Q8D8Q4)
- Vibrio vulnificus (strain YJ016): hisA (Q7MLS2)
- Wolinella succinogenes (strain ATCC 29543 / DSM 1740 / CCUG 13145 / JCM 31913 / LMG 7466 / NCTC 11488 / FDC 602W) (Vibrio succinogenes): hisA (Q7M9W9)
- Xanthobacter versatilis: hisA (A7IHP0)
- Xanthomonas campestris pv. campestris (strain 8004): hisA (Q4UU44)
- Xanthomonas campestris pv. campestris (strain ATCC 33913 / DSM 3586 / NCPPB 528 / LMG 568 / P 25): hisA (Q8P9P0)
- Xanthomonas campestris pv. campestris (strain B100): hisA (B0RSL8)
- Xanthomonas citri pv. citri (strain 306): hisA (Q8PLG7)
- Xanthomonas euvesicatoria pv. vesicatoria (strain 85-10) (Xanthomonas campestris pv. vesicatoria): hisA (Q3BUF3)
- Xanthomonas oryzae pv. oryzae (strain KACC10331 / KXO85): hisA (Q5H0K7)
- Xanthomonas oryzae pv. oryzae (strain MAFF 311018): hisA (Q2P3J9)
- Xanthomonas oryzae pv. oryzae (strain PXO99A): hisA (B2SKN4)
- Xylella fastidiosa (strain 9a5c): hisA (Q9PBC9)
- Xylella fastidiosa (strain M12): hisA (B0U3A9)
- Xylella fastidiosa (strain M23): hisA (B2I5X7)
- Xylella fastidiosa (strain Temecula1 / ATCC 700964): hisA (Q87C33)
- Yarrowia lipolytica (strain CLIB 122 / E 150) (Yeast) (Candida lipolytica): HIS6 (Q6C2U0)
- Yersinia enterocolitica serotype O:8 / biotype 1B (strain NCTC 13174 / 8081): hisA (A1JTW2)
- Yersinia pestis: hisA (Q8ZFX9)
- Yersinia pestis (strain Pestoides F): hisA (A4TKK7)
- Yersinia pestis bv. Antiqua (strain Angola): hisA (A9R2K8)
- Yersinia pestis bv. Antiqua (strain Antiqua): hisA (Q1C9R5)
- Yersinia pestis bv. Antiqua (strain Nepal516): hisA (Q1CGW6)
- Yersinia pseudotuberculosis serotype I (strain IP32953): hisA (Q66C53)
- Yersinia pseudotuberculosis serotype IB (strain PB1/+): hisA (B2JZM5)
- Yersinia pseudotuberculosis serotype O:1b (strain IP 31758): hisA (A7FJH4)
- Yersinia pseudotuberculosis serotype O:3 (strain YPIII): hisA (B1JPW4)
- Zymomonas mobilis subsp. mobilis (strain ATCC 31821 / ZM4 / CP4): hisA (Q5NMD5)
